MNXR119823: reaction in the MetaNetX namespace

Reaction: a phosphatidate + a soluble [acyl-carrier protein] = an acyl-[acyl-carrier protein] + a 2-acyl-sn-glycerol 3-phosphate
Not balanced or not checked.
Compounds:
- a phosphatidate (MNXM1107831; metacycM:L-PHOSPHATIDATE), C5H5O8P*2, charge -2, SMILES [*]C(=O)OC[C@H](COP(=O)([O-])[O-])OC([*])=O
- a soluble [acyl-carrier protein] (MNXM740695; metacycM:ACP), C14H25N3O8PS*2, charge -1, SMILES [*]N[C@@H](COP(=O)([O-])OCC(C)(C)[C@@H](O)C(=O)NCCC(=O)NCCS)C([*])=O
- an acyl-[acyl-carrier protein] (MNXM729093; metacycM:ACYL-ACP), C15H24N3O9PS*3, charge -1, SMILES [*]N[C@@H](COP(=O)([O-])OCC(C)(C)[C@@H](O)C(=O)NCCC(=O)NCCSC([*])=O)C([*])=O
- a 2-acyl-sn-glycerol 3-phosphate (MNXM729349; chebi:64982), C4H6O7P*, charge -2, SMILES [*]C(=O)O[C@H](CO)COP(=O)([O-])[O-]
EC numbers: 2.3.1

The same reaction in each source database:
- MetaCyc RXN-16075: an acyl-[acyl-carrier protein] + a 1-lysophosphatidate => a phosphatidate + a soluble [acyl-carrier protein]
